Acyl-Coenzyme A binding domain containing 5 (gene ACBD5, UniProt Q5T8E0, HMDBP11383, locus 10p12.1)

Organism: Homo sapiens
General function: Involved in acyl-CoA binding
Domains: ACBP (PF00887)

Associated metabolites
Palmityl-CoA; Heptadecanoyl CoA; Stearoyl-CoA; Eicosanoyl-CoA; Acetyl-CoA; Propionyl-CoA; Butyryl-CoA; Pentanoyl-CoA; Heptanoyl-CoA; Octanoyl-CoA; Nonanoyl-CoA; Decanoyl-CoA (n-C10:0CoA); Undecanoyl-CoA; Lauroyl-CoA; Tetracosanoyl-CoA; Crotonoyl-CoA; Glutaconyl-CoA; trans-2-Hexenoyl-CoA; (2E)-Octenoyl-CoA; (2E)-Decenoyl-CoA; (2E)-Tetradecenoyl-CoA; 3Z-dodecenoyl-CoA; (2E)-Dodecenoyl-CoA; Isobutyryl-CoA; 2-Methylhexanoyl-CoA; Isovaleryl-CoA; Pristanoyl-CoA; 2-Methylbutyryl-CoA; Acrylyl-CoA; (2E)-Hexadecenoyl-CoA; trans-Octadec-2-enoyl-CoA; Hexanoyl-CoA

Gene Ontology
Function: binding; lipid binding; fatty acid binding; acyl-coa binding